Signalling family: CSPG4 signalling
Organism: Mus musculus
Source: CellChatDB v2

Ligand -> receptor pairs (+ joins subunits):
- Cspg4 -> Itga3+Itgb1 (cell-cell contact; PMID 30213051)

Ligand-side genes: Cspg4 (Chondroitin sulfate proteoglycan 4)
Receptor genes: Itga3 (Integrin alpha-3); Itgb1 (Integrin beta-1)